gcl-hyi-glxR-ybbVW-allB-ybbY-glxK
Escherichia coli K-12 MG1655, RegulonDB 14.5

Location: 533916-543033, forward strand
Promoter sequences: the transcription start is the capital letter

Genes in order:
1. gcl (b0507): glyoxylate carboligase
2. hyi (b0508): hydroxypyruvate isomerase
3. glxR (b0509): tartronate semialdehyde reductase 2
4. allW (b0511): allantoin transporter
5. allB (b0512): allantoinase
6. ybbY (b0513): putative purine transporter
7. glxK (b0514): glycerate 2-kinase 2

Transcription units:
- glxK, from promoter glxKp. Weak evidence, PMID 16862137.
- ybbY, glxK, from promoter ybbYp, start -206 from ybbY, sequence gatgccgacttcgtcttcattcagccgaatagcagctatgttcttaccaatgacgatctgGaatatcgccacaaagtcagc. Weak evidence.
- allB, from promoter allBp1 (sigma70), start -106 from allB, sequence cgcgtgtttcatggtttgtcggcgtcatcgtcgcctttgcggcctacgccttattaaagaAacgtacaacagcagaaaaaa. Weak evidence, PMID 30536863, 32571968.
- allB, from promoter allBp2 (sigma70), start -161 from allB, sequence gtggccgttattttatctcttggcggtaagtttattcactttatggaaccgttatcgcgtGtttcatggtttgtcggcgtc. Weak evidence, PMID 30536863, 32571968.
- allB, from promoter allBp3 (sigma70), start -203 from allB, sequence tacgataacggttttaacctcactgcgttttcagtaactctggtggccgttattttatctCttggcggtaagtttattcac. Weak evidence, PMID 30536863, 32571968.
- gcl, hyi, glxR, allW, allB, ybbY, glxK, from promoter gclp (sigma70), start -9 from gcl, sequence gcggagcgggtttttttgacaaaatttgaaagttggaaaaattttccaataaatagaggtAggaataaaatggcaaaaatg; repressed by AllR-allantoin. Weak evidence, PMID 10601204.
